Caption: Molecular mechanisms linking insulin resistance and Alzheimer's disease. Central insulin receptors are activated similarly to peripheral insulin receptors. This activation includes the autophosphorylation of the receptor followed by phosphorylation of other components of the cascade such as IRS1, Akt, and GSK-3. Insulin resistance results in stimulation of Ser-phosphorylation of IRS1 instead of normal Tyr-phosphorylation. Additionally, insulin resistance decreases p-JNK favoring the p(Ser)-IRS1. Insulin resistance also results in decreased phosphorylation of Akt affecting several downstream components of the insulin pathway, including GSK-3; this increment of the dephosphorylated form of GSK-3 (active state) stimulates tau hyperphosphorylation and NFT formation. Moreover, decreased activity of Akt induces PKA which also contributes to tau phosphorylation. Hyperphosphorylated tau further impairs insulin signaling. Additionally, the high levels of insulin, exhibited in insulin resistance states, compete with the Aβ for the insulin degrading enzyme (IDE) that is in charge of degrading both insulin and Aβ, affecting the clearance of Aβ. Through these multiple molecular mechanisms, insulin resistance might accelerate mild cognitive impairment as well as AD development and progression. See text for details.
Paper: Insulin Resistance as a Therapeutic Target in the Treatment of Alzheimer's Disease: A State-of-the-Art Review. Christian Benedict, et al. Front Neurosci. 2018;12:215. PMC5932355, Figure 1
Pathway figure: Insulin resistance and Alzheimer's disease
